A KEGG ortholog group

Pathways:
  SNARE interactions in vesicular transport (map04130)
  Phagosome (map04145)

Functional classification:
  KEGG Orthology (KO) > Brite Hierarchies > Protein families: genetic information processing > Membrane trafficking
  Membrane trafficking > SNARE > Syntaxin (Qa) > Stx-rER

Name of this ortholog: syntaxin 18
KEGG ortholog K08492
Symbol: STX18

Genes in model organisms:
  Homo sapiens (human): STX18
  Mus musculus (house mouse): Stx18
  Drosophila melanogaster (fruit fly): Syx18
  Caenorhabditis elegans (nematode): syx-18
  Saccharomyces cerevisiae (budding yeast): UFE1
  Arabidopsis thaliana (thale cress): SYP81
  Rattus norvegicus (rat): Stx18
  Danio rerio (zebrafish): stx18
  Schizosaccharomyces pombe (fission yeast): ufe1
  Oryza sativa japonica (Japanese rice): 4336482, 4351534

References:
  Hatsuzawa K et al. Syntaxin 18, a SNAP receptor that functions in the endoplasmic reticulum, intermediate compartment, and cis-Golgi vesicle trafficking. J Biol Chem 275:13713-20 (2000) doi:10.1074/jbc.275.18.13713
